# SWI/SNF ATP-dependent chromatin remodeling complex, ACTL6B-ARID1A-SMARCA4 variant
Organism: Homo sapiens
Complex Portal accession: CPX-1209
Also called: mammalian SWI/SNF complex; BAF ATP-dependent chromatin remodeling complex; SWI/SNF ATP-dependent chromatin remodelling complex; SWI/SNF complex; SWItch/Sucrose Non-Fermentable complex; BAF complex; BRG1-associated factors complex; BRM-associated factors complex; mSWI/SNF complex; SWI/SNF-A complex

An ATP-dependent chromatin remodeling complex which is recruited to tissue- and lineage-specific promoters and enhancers of target genes and then alters chromatin structure. The precise process is undefined but the complex appears to reduce the superhelicity of the promoter region DNA around nucleosomes and may produce short DNA loops that are detached from the the nucleosomes, enabling access to the promoter region for a range of transcription factors and the pre-initiation complex (PIC). The complex also plays a role in double-strand break and nucleotide excision repair mechanisms and in the decatenation of newly replicated sister chromatids, a requirement for proper chromosome segregation during mitosis. Also targeted to chromatin by phosphatidylinositol-4,5-bisphosphate which promotes the complex binding to actin filaments. The complex additionally interacts with a range of nuclear receptors and the vitamin D receptor (VDR, P11473) via SMARCD subunits. Regulates cell differentiation in several lineages, such as T cells and myocytes, and specific variants exist in embryonic stem cells (esBAF) and neuronal progenitor cells (npBAF). Acts as transcriptional repressor of neuronal genes in non-neuronal cells by interacting with the REST repressor complex and histone deacetylases (HDACs). In this variant of the complex transcriptional repression is probably driven by the presence of the ARID1A subunit. The SWI/SNF complexes have been reported as consisting of 8 to 14 subunits. It is likely that the two ATPases, SMARCA2/BRM (CPX-1207) and SMARCA4/BRG1 (this complex) do not co-occur in the same complex. SMARCD1 (BAF60A) and SMARCD2 (BAF60B) also may not co-occur. The following proteins may be associated with SWI/SNF (BAF) complex variants, with one or more from each family present in any given complex: DPF2/BAF45D (Q92785), BRD9 (Q9H8M2), SS18 (Q15532), BCL11A (Q9H165), BCL11B (Q9C0K0), BCL7A (Q4VC05), BCL7B (Q9BQE9), BCL7C (Q8WUZ0). Mutations in several subunits affect tissue and developmental processes such as nervous system and cardiac development and maintenance of pluripotency resulting in tumorigenesis or the development of intellectual disorders.

Properties: MW approximately 2 MDa. May contain 2 instances of each subunit as calculated total MW for all subunits is approximately 1 MDa. While the complex is recruited to chromatin by lineage-specific transcription factors it also binds directly to the DNA via several of its subunits, such as ARID1A, SMARCB1 and SMARCE1. SMARCE1 also has DNA binding-bending activity.

Gene Ontology: regulation of G1/S transition of mitotic cell cycle (GO:2000045); positive regulation of double-strand break repair (GO:2000781); regulation of nucleotide-excision repair (GO:2000819); SWI/SNF complex (GO:0016514); chromatin remodeling (GO:0006338); double-stranded DNA binding (GO:0003690); ATPase activity (GO:0016887); chromatin (GO:0000785); regulation of mitotic metaphase/anaphase transition (GO:0030071); ATP binding (GO:0005524); DNA binding, bending (GO:0008301); phosphatidylinositol-4,5-bisphosphate binding (GO:0005546); positive regulation of cell differentiation (GO:0045597); positive regulation of T cell differentiation (GO:0045582); regulation of transcription from RNA polymerase II promoter (GO:0006357); regulation of G0 to G1 transition (GO:0070316); positive regulation of myoblast differentiation (GO:0045663); ATPase-dependent chromatin remodeler activity (GO:0140658)

Components:
1. ARID1A (AT-rich interactive domain-containing protein 1A, UniProt O14497)
2. ACTL6B (Actin-like protein 6B, UniProt O94805)
3. SMARCA4 (SWI/SNF-related matrix-associated actin-dependent regulator of chromatin subfamily A member 4, UniProt P51532)
4. ACTB (Actin, cytoplasmic 1, UniProt P60709)
5. SMARCB1 (SWI/SNF-related matrix-associated actin-dependent regulator of chromatin subfamily B member 1, UniProt Q12824)
6. SMARCD3 (SWI/SNF-related matrix-associated actin-dependent regulator of chromatin subfamily D member 3, UniProt Q6STE5)
7. SMARCC2 (SWI/SNF complex subunit SMARCC2, UniProt Q8TAQ2)
8. SMARCC1 (SWI/SNF complex subunit SMARCC1, UniProt Q92922)
9. SMARCD2 (SWI/SNF-related matrix-associated actin-dependent regulator of chromatin subfamily D member 2, UniProt Q92925)
10. SMARCE1 (SWI/SNF-related matrix-associated actin-dependent regulator of chromatin subfamily E member 1, UniProt Q969G3)
11. SMARCD1 (SWI/SNF-related matrix-associated actin-dependent regulator of chromatin subfamily D member 1, UniProt Q96GM5)

Disease: Coffin-Siris syndrome (CSS) [MONDO:0015452]: a rare congenital multi-systemic genetic disorder characterized by aplasia or hypoplasia of the distal phalanx or nail of the fifth digit, developmental delay, intellectual disability, coarse facial features, and other variable clinical manifestations.; Intellectual disability-sparse hair-brachydactyly syndrome [MONDO:0011053]: a very rare condition of unknown etiology consisting of short stature, hypotrichosis, brachydactyly with cone-shaped epiphyses, epilepsy and severe mental delay. After the initial delineation of this syndrome by Nicolaides and Baraitser in 1993, only five more patients were published in the literature up to now.; Cancer [MONDO:0004992]: a variety of mutations in several subunits can cause a wide range of cancers. Mutations in the BGM homologue BRG1 (P51532) are particularly linked to tumorigenesis.
EC: 3.6.4
PDB structures: 5gjk
Evidence: biological system reconstruction evidence based on inference from background scientific knowledge used in manual assertion (ECO:0005547)
References: PMID 11790558, PMID 18809673, PMID 23644491, PMID 11073988, PMID 9843504, PMID 28408647, PMID 10884406, PMID 9845365, PMID 12620226